Reaction: indoxyl sulfate (MNXM1100601) + H(+) (MNXM1) + H2O2 (MNXM732620) + bromide (MNXM740736) = 6-bromoindoxyl sulfate (MNXM1132864) + 2 H2O (WATER)
Mass and charge balanced.

The same reaction in each source database:
- MetaCyc: indoxyl sulfate + hydrogen bromide + hydrogen peroxide => 6-bromoindoxyl sulfate + 2 H2O

Names: bromide peroxidase
EC numbers: 1.11.1.18 (bromide peroxidase)
Source identifiers: MetaCyc RXN-22342
MetaNetX MNXR193834
